1-methyladenine
Luidia clathrata, Comparative Toxicogenomics Database, MeSH C008407

Effects on cell and tissue processes:
- 1-methyladenine inhibits the reaction [4-bromophenacyl bromide inhibits the reaction [1-methyladenine results in increased oocyte maturation]], in Oocytes (PMID 6094288)
- 1-methyladenine inhibits the reaction [Quinacrine inhibits the reaction [1-methyladenine results in increased oocyte maturation]], in Oocytes (PMID 6094288)
- 1-methyladenine results in increased oocyte maturation, in Oocytes (PMID 6094288)
- 4-bromophenacyl bromide inhibits the reaction [1-methyladenine results in increased oocyte maturation], in Oocytes (PMID 6094288)
- 5,8,11,14-Eicosatetraynoic Acid inhibits the reaction [1-methyladenine results in increased oocyte maturation], in Oocytes (PMID 6094288)
- Butylated Hydroxytoluene inhibits the reaction [1-methyladenine results in increased oocyte maturation], in Oocytes (PMID 6094288)
- Quercetin inhibits the reaction [1-methyladenine results in increased oocyte maturation], in Oocytes (PMID 6094288)
- Quinacrine inhibits the reaction [1-methyladenine results in increased oocyte maturation], in Oocytes (PMID 6094288)
